Phosphatidylethanolamine biosynthesis in Burkholderia lata (strain ATCC 17760 / DSM 23089 / LMG 22485 / NCIMB 9086 / R18194 / 383)

Class: Phospholipid metabolism

Sub-pathway: phosphatidylethanolamine from CDP-diacylglycerol
Step 2 of 2: Phosphatidylserine decarboxylase proenzyme, gene psd (Bcep18194_A5589), UniProt Q39ED3, EC 4.1.1.65
  a 1,2-diacyl-sn-glycero-3-phospho-L-serine + H(+) = a 1,2-diacyl-sn-glycero-3-phosphoethanolamine + CO2 [RHEA:20828]
  Cofactors: pyruvate
  Location: Cell membrane; Peripheral membrane protein
  Evidence for the pathway: by sequence model
